QCR6 (SGD:S000001929)
Organism: Saccharomyces cerevisiae S288C
Type: Gene Ontology causal activity model

Annotated activities:
- QCR6 acts in aerobic respiration [mutant phenotype: PMID 8288589]
- QCR6 acts in mitochondrial electron transport, ubiquinol to cytochrome c [mutant phenotype: PMID 8288589]
Other statements:
- QCR6 (contributes to quinol-cytochrome-c reductase activity) [mutant phenotype: PMID 8288589]
- QCR6 (located in mitochondrial intermembrane space) [direct assay: PMID 22984289]
- QCR6 (located in mitochondrion) [high throughput direct assay: PMID 24769239]
- QCR6 (located in nuclear periphery) [direct assay: PMID 25817432]
- QCR6 (part of respiratory chain complex III) [direct assay: PMID 10873857]